ModelSEED biochemistry: compounds

Bismuth subsalicylate (cpd04937): formula C7H5BiO4, charge 0, mass 362.0; SMILES O=C1[O][Bi]([OH])[O]c2ccccc21; InChIKey ZREIPSZUJIFJNP-UHFFFAOYSA-M; KEGG C07870
Difenoxin (cpd04938): formula C28H28N2O2, charge 0, mass 423.0; SMILES N#CC(CC[NH+]1CCC(C(=O)[O-])(c2ccccc2)CC1)(c1ccccc1)c1ccccc1; InChIKey UFIVBRCCIRTJTN-UHFFFAOYSA-N; KEGG C07871
Diphenoxylate (cpd04939): formula C30H33N2O2, charge 1, mass 452.0; SMILES CCOC(=O)C1(c2ccccc2)CC[NH+](CCC(C#N)(c2ccccc2)c2ccccc2)CC1; InChIKey HYPPXZBJBPSRLK-UHFFFAOYSA-O; KEGG C07872
Docusate hydrogen (cpd04940): formula C20H37O7S, charge -1, mass 421.0; SMILES CCCCC(CC)COC(=O)CC(C(=O)OCC(CC)CCCC)S(=O)(=O)[O-]; InChIKey HNSDLXPSAYFUHK-UHFFFAOYSA-M; synonyms 1,4-Bis(2-ethylhexyl) sulfosuccinate; KEGG C07874
Butamben (cpd04941): formula C11H15NO2, charge 0, mass 193.0; SMILES CCCCOC(=O)c1ccc(N)cc1; InChIKey IUWVALYLNVXWKX-UHFFFAOYSA-N; KEGG C07875
Magnesia, [Milk of] (cpd04942): formula H4MgO2, charge 2, mass 58.0; SMILES O.O.[Mg+2]; InChIKey VTHJTEIRLNZDEV-UHFFFAOYSA-N; synonyms Magnesium hydroxide; Milk of magnesia; KEGG C07876
Chloroprocaine (cpd04943): formula C13H20ClN2O2, charge 1, mass 271.0; SMILES CC[NH+](CC)CCOC(=O)c1ccc(N)cc1Cl; InChIKey VDANGULDQQJODZ-UHFFFAOYSA-O; KEGG C07877
Dibucaine (cpd04944): formula C20H30N3O2, charge 1, mass 344.0; SMILES CCCCOc1cc(C(=O)NCC[NH+](CC)CC)c2ccccc2n1; InChIKey PUFQVTATUTYEAL-UHFFFAOYSA-O; KEGG C07879
Dyclonine (cpd04946): formula C18H28NO2, charge 1, mass 289.0; SMILES CCCCOc1ccc(C(=O)CC[NH+]2CCCCC2)cc1; InChIKey BZEWSEKUUPWQDQ-UHFFFAOYSA-O; KEGG C07881
Brimonidine (cpd04948): formula C11H11BrN5, charge 1, mass 293.0; SMILES Brc1c(NC2=[NH+]CCN2)ccc2nccnc12; InChIKey XYLJNLCSTIOKRM-UHFFFAOYSA-O; KEGG C07886
Levobupivacaine (cpd04949): formula C18H29N2O, charge 1, mass 288.0; SMILES CCCC[NH+]1CCCC[C@H]1C(=O)Nc1c(C)cccc1C; InChIKey LEBVLXFERQHONN-INIZCTEOSA-O; synonyms L-(-)-1-Butyl-2',6'-pipecoloxylidide; KEGG C07887
Mephentermine (cpd04951): formula C11H18N, charge 1, mass 164.0; SMILES C[NH2+]C(C)(C)Cc1ccccc1; InChIKey RXQCGGRTAILOIN-UHFFFAOYSA-O; KEGG C07889
Midodrine (cpd04952): formula C12H19N2O4, charge 1, mass 255.0; SMILES COc1ccc(OC)c(C(O)CNC(=O)C[NH3+])c1; InChIKey PTKSEFOSCHHMPD-UHFFFAOYSA-O; KEGG C07890
Pramoxine (cpd04953): formula C17H28NO3, charge 1, mass 293.0; SMILES CCCCOc1ccc(OCCC[NH+]2CCOCC2)cc1; InChIKey DQKXQSGTHWVTAD-UHFFFAOYSA-O; synonyms Pramocaine; KEGG C07892
Propoxycaine (cpd04954): formula C16H27N2O3, charge 1, mass 295.0; SMILES CCCOc1cc(N)ccc1C(=O)OCC[NH+](CC)CC; InChIKey CAJIGINSTLKQMM-UHFFFAOYSA-O; KEGG C07895
Naphazoline hydrochloride (cpd04955): formula C14H15ClN2, charge 0, mass 211.0; SMILES [Cl-].c1ccc2c(CC3=[NH+]CCN3)cccc2c1; InChIKey DJDFFEBSKJCGHC-UHFFFAOYSA-N; KEGG C07898
Pemoline (cpd04956): formula C9H7N2O2, charge -1, mass 176.0; SMILES Nc1nc([O-])c(-c2ccccc2)o1; InChIKey HDOVLPFABNJQJO-UHFFFAOYSA-M; KEGG C07899
Phendimetrazine (cpd04957): formula C12H18NO, charge 1, mass 191.0; SMILES C[C@H]1[C@H](c2ccccc2)OCC[NH+]1C; InChIKey MFOCDFTXLCYLKU-CMPLNLGQSA-O; KEGG C07904
Leflunomide (cpd04958): formula C12H9F3N2O2, charge 0, mass 270.0; SMILES Cc1oncc1C(=O)Nc1ccc(C(F)(F)F)cc1; InChIKey VHOGYURTWQBHIL-UHFFFAOYSA-N; synonyms 5-Methyl-N-(4-(trifluoromethyl)phenyl)-4-isoxazolecarboxamide; 5-Methylisoxazole-4-carboxylic acid (4-trifluoromethyl)anilide; 5-methyl-N-[4-(trifluoromethyl)phenyl]-1,2-oxazole-4-carboxamide; Arava; alpha,alpha,alpha-Trifluoro-5-methyl-4-isoxazolecarboxy-p-toluidide; leflunomida; leflunomidum; KEGG C07905; MetaCyc CPD-25176
RS 61443 (cpd04959): formula C23H31NO7, charge 0, mass 433.0; SMILES COc1c(C)c2c(c(O)c1C/C=C(\C)CCC(=O)OCCN1CCOCC1)C(=O)OC2; InChIKey RTGDFNSFWBGLEC-SYZQJQIISA-N; synonyms MMF; Mycophenolate mofetil; Mycophenolate_mofetil; mycophenolate mofetil; KEGG C07908; MetaCyc CPD-14603; reaction: H2O + RS 61443 => Mycophenolate + 2-(morpholin-4-yl)ethan-1-ol (rxn43730)
Sirolimus (cpd04960): formula C51H79NO13, charge 0, mass 913.0; SMILES CO[C@H]1C[C@@H]2CC[C@@H](C)[C@@](O)(O2)C(=O)C(=O)N2CCCC[C@H]2C(=O)O[C@H]([C@H](C)C[C@@H]2CC[C@@H](O)[C@H](OC)C2)CC(=O)[C@H](C)/C=C(\C)[C@@H](O)[C@@H](OC)C(=O)[C@H](C)C[C@H](C)/C=C/C=C/C=C/1C; InChIKey QFJCIRLUMZQUOT-HPLJOQBZSA-N; synonyms Rapamycin; rapamycin; KEGG C07909; MetaCyc CPD-14676
Thalidomide (cpd04961): formula C13H10N2O4, charge 0, mass 258.0; SMILES O=C1CCC(N2C(=O)c3ccccc3C2=O)C(=O)N1; InChIKey UEJJHQNACJXSKW-UHFFFAOYSA-N; KEGG C07910
Phenylpropanolamine (cpd04962): formula C9H14NO, charge 1, mass 152.0; SMILES C[C@H]([NH3+])[C@H](O)c1ccccc1; InChIKey DLNKOYKMWOXYQA-CBAPKCEASA-O; synonyms (+-)-Norephedrine; (+-)-Phenylpropanolamine; (R*,S*)-(+-)-alpha-(1-Aminoethyl)benzenemethanol; KEGG C07911
Tetryzoline (cpd04963): formula C13H17N2, charge 1, mass 201.0; SMILES c1ccc2c(c1)CCCC2C1=[NH+]CCN1; InChIKey BYJAVTDNIXVSPW-UHFFFAOYSA-O; synonyms 2-Tetralin-1-yl-4,5-dihydro-1H-imidazole; Tetrahydrozoline; KEGG C07912
Xylometazoline (cpd04964): formula C16H25N2, charge 1, mass 245.0; SMILES Cc1cc(C(C)(C)C)cc(C)c1CC1=[NH+]CCN1; InChIKey HUCJFAOMUPXHDK-UHFFFAOYSA-O; KEGG C07913
(-)-Bunolol (cpd04965): formula C17H26NO3, charge 1, mass 292.0; SMILES CC(C)(C)[NH2+]C[C@H](O)COc1cccc2c1CCCC2=O; InChIKey IXHBTMCLRNMKHZ-LBPRGKRZSA-O; synonyms Levobunolol; KEGG C07914; reaction: NADP + (+/-)-Dihydrobunolol <=> NADPH + H+ + (-)-Bunolol (rxn15482)
Metipranolol (cpd04966): formula C17H28NO4, charge 1, mass 310.0; SMILES CC(=O)Oc1c(C)cc(OCC(O)C[NH2+]C(C)C)c(C)c1C; InChIKey BQIPXWYNLPYNHW-UHFFFAOYSA-O; KEGG C07915
Metocurine (cpd04967): formula C40H48N2O6, charge 2, mass 652.0; SMILES COc1ccc2cc1Oc1cc3c(cc1OC)CC[N+](C)(C)[C@H]3Cc1ccc(cc1)Oc1c(OC)c(OC)cc3c1[C@@H](C2)[N+](C)(C)CC3; InChIKey JFXBEKISTKFVAB-AJQTZOPKSA-N; KEGG C07919
Metirosine (cpd04968): formula C10H13NO3, charge 0, mass 195.0; SMILES CC([NH3+])(Cc1ccc(O)cc1)C(=O)[O-]; InChIKey NHTGHBARYWONDQ-JTQLQIEISA-N; synonyms Metyrosine; alpha-methyl-tyrosine; KEGG C07921; MetaCyc ALPHA-METHYL-TYROSINE
Carisoprodol (cpd04969): formula C12H24N2O4, charge 0, mass 260.0; SMILES CCCC(C)(COC(N)=O)COC(=O)NC(C)C; InChIKey OFZCIYFFPZCNJE-UHFFFAOYSA-N; KEGG C07927
Chlorphenesin (cpd04970): formula C9H11ClO3, charge 0, mass 202.0; SMILES OCC(O)COc1ccc(Cl)cc1; InChIKey MXOAEAUPQDYUQM-UHFFFAOYSA-N; KEGG C07928
Chlorphenesin carbamate (cpd04971): formula C10H12ClNO4, charge 0, mass 245.0; SMILES NC(=O)OCC(O)COc1ccc(Cl)cc1; InChIKey SKPLBLUECSEIFO-UHFFFAOYSA-N; KEGG C07930
Chlorzoxazone (cpd04972): formula C7H4ClNO2, charge 0, mass 169.0; SMILES O=c1[nH]c2cc(Cl)ccc2o1; InChIKey TZFWDZFKRBELIQ-UHFFFAOYSA-N; synonyms 6-chloro-2-benzoxazolinone; KEGG C07931; MetaCyc CPD-19390; reaction: H2O + Chlorzoxazone => H+ + 2-amino-5-chlorophenyl carbonate (rxn46097)
Dantrolene sodium anhydrous (cpd04973): formula C14H9N4NaO5, charge 0, mass 23.0; SMILES O=C1N=C([O-])CN1/N=C/c1ccc(-c2ccc([N+](=O)[O-])cc2)o1.[Na+]; InChIKey KSRLIXGNPXAZHD-HAZZGOGXSA-M; KEGG C07933
Metaxalone (cpd04974): formula C12H15NO3, charge 0, mass 221.0; SMILES Cc1cc(C)cc(OCC2CNC(=O)O2)c1; InChIKey IMWZZHHPURKASS-UHFFFAOYSA-N; KEGG C07934
Orphenadrine (cpd04975): formula C18H24NO, charge 1, mass 270.0; SMILES Cc1ccccc1C(OCC[NH+](C)C)c1ccccc1; InChIKey QVYRGXJJSLMXQH-UHFFFAOYSA-O; KEGG C07935
Riluzole (cpd04976): formula C8H5F3N2OS, charge 0, mass 234.0; SMILES Nc1nc2ccc(OC(F)(F)F)cc2s1; InChIKey FTALBRSUTCGOEG-UHFFFAOYSA-N; KEGG C07937
Amantadine hydrochloride (cpd04977): formula C10H18ClN, charge 0, mass 151.0; SMILES [Cl-].[NH3+]C12CC3CC(CC(C3)C1)C2; InChIKey WOLHOYHSEKDWQH-UHFFFAOYSA-N; KEGG C07939
Biperiden (cpd04978): formula C21H30NO, charge 1, mass 311.0; SMILES OC(CC[NH+]1CCCCC1)(c1ccccc1)C1CC2C=CC1C2; InChIKey YSXKPIUOCJLQIE-UHFFFAOYSA-O; KEGG C07941
Entacapone (cpd04979): formula C14H14N3O5, charge -1, mass 304.0; SMILES CCN(CC)C(=O)/C(C#N)=C\c1cc(O)c([O-])c([N+](=O)[O-])c1; InChIKey JRURYQJSLYLRLN-YHYXMXQVSA-M; synonyms 2-cyano-N,N-diethyl-3-(3,4-dihydroxy-5-nitrophenyl)propenamide; comtan; KEGG C07943; MetaCyc CPD-7662
Tolcapone (cpd04980): formula C14H10NO5, charge -1, mass 272.0; SMILES Cc1ccc(C(=O)c2cc(O)c([O-])c([N+](=O)[O-])c2)cc1; InChIKey MIQPIUSUKVNLNT-UHFFFAOYSA-M; synonyms 3,4-dihydroxy-4'-methyl-5-nitrobenzophenone; Ro 40-7592; tasmar; KEGG C07949; MetaCyc CPD-7664
Chlorpromazine hydrochloride (cpd04981): formula C17H20Cl2N2S, charge 0, mass 318.0; SMILES C[NH+](C)CCCN1c2ccccc2Sc2ccc(Cl)cc21.[Cl-]; InChIKey FBSMERQALIEGJT-UHFFFAOYSA-N; synonyms Chloropromazine monohydrochloride; KEGG C07952
Chlorprothixene (cpd04982): formula C18H19ClNS, charge 1, mass 316.0; SMILES C[NH+](C)CC/C=C1/c2ccccc2Sc2ccc(Cl)cc21; InChIKey WSPOMRSOLSGNFJ-AUWJEWJLSA-O; KEGG C07953
Prolixin enanthate (cpd04983): formula C29H39F3N3O2S, charge 1, mass 549.0; SMILES CCCCCCC(=O)OCCN1CC[NH+](CCCN2c3ccccc3Sc3ccc(C(F)(F)F)cc32)CC1; InChIKey LRWSFOSWNAQHHW-UHFFFAOYSA-O; synonyms Fluphenazine enanthate; KEGG C07955
Prolixin decanoate (cpd04984): formula C32H45F3N3O2S, charge 1, mass 507.0; SMILES CCCCCCCCCC(=O)OCCN1CC[NH+](CCCN2c3ccccc3Sc3ccc(C(F)(F)F)cc32)CC1; InChIKey VIQCGTZFEYDQMR-UHFFFAOYSA-O; synonyms Fluphenazine decanoate; Fluphenazine depot; KEGG C07956
Lithium carbonate (cpd04985): formula CHLi2O3, charge 1, mass 61.0; SMILES O=C([O-])O.[Li+].[Li+]; InChIKey XGZVUEUWXADBQD-UHFFFAOYSA-M; KEGG C07964
Tirofiban (cpd04986): formula C22H36N2O5S, charge 0, mass 440.0; SMILES CCCCS(=O)(=O)N[C@@H](Cc1ccc(OCCCCC2CC[NH2+]CC2)cc1)C(=O)[O-]; InChIKey COKMIXFXJJXBQG-NRFANRHFSA-N; KEGG C07965
Cerivastatin (cpd04987): formula C26H33FNO5, charge -1, mass 458.0; SMILES COCc1c(C(C)C)nc(C(C)C)c(/C=C/[C@@H](O)C[C@@H](O)CC(=O)[O-])c1-c1ccc(F)cc1; InChIKey SEERZIQQUAZTOL-ANMDKAQQSA-M; KEGG C07966
Bithionol (cpd04988): formula C12H4Cl4O2S, charge -2, mass 353.0; SMILES [O-]c1c(Cl)cc(Cl)cc1Sc1cc(Cl)cc(Cl)c1[O-]; InChIKey JFIOVJDNOJYLKP-UHFFFAOYSA-L; KEGG C07967
Diethylcarbamazine (cpd04989): formula C10H22N3O, charge 1, mass 199.0; SMILES CCN(CC)C(=O)N1CC[NH+](C)CC1; InChIKey RCKMWOKWVGPNJF-UHFFFAOYSA-O; synonyms N,N-Diethyl-4-methyl-1-piperazinecarboxamide; KEGG C07968
Ivermectin (cpd04990): formula C95H146O28, charge 0, mass 1734.0; SMILES CCC(C)[C@H]1O[C@]2(CC[C@@H]1C)C[C@@H]1C[C@@H](C/C=C(\C)[C@@H](O[C@H]3C[C@H](OC)[C@@H](O[C@H]4C[C@H](OC)[C@@H](O)[C@H](C)O4)[C@H](C)O3)[C@@H](C)/C=C/C=C3\CO[C@@H]4[C@H](O)C(C)=C[C@@H](C(=O)O1)[C@]34O)O2.CO[C@H]1C[C@H](O[C@H]2[C@H](C)O[C@@H](O[C@@H]3/C(C)=C/C[C@@H]4C[C@@H](C[C@]5(CC[C@H](C)[C@@H](C(C)C)O5)O4)OC(=O)[C@@H]4C=C(C)[C@@H](O)[C@H]5OC/C(=C\C=C\[C@@H]3C)[C@]54O)C[C@@H]2OC)O[C@@H](C)[C@@H]1O; InChIKey SPBDXSGPUHCETR-MVGRHBATSA-N; KEGG C07970
Trichlorfon (cpd04991): formula C4H8Cl3O4P, charge 0, mass 256.0; SMILES COP(=O)(OC)C(O)C(Cl)(Cl)Cl; InChIKey NFACJZMKEDPNKN-UHFFFAOYSA-N; synonyms Metrifonate; KEGG C07971
Piperazine (cpd04992): formula C4H11N2, charge 1, mass 86.0; SMILES C1C[NH2+]CCN1; InChIKey GLUUGHFHXGJENI-UHFFFAOYSA-O; synonyms Diethylenediamine; diethylenediamine; hexahydro-1,4-diazine; hexahydropyrazine; piperazidine; pripsen; KEGG C07973; MetaCyc PIPERAZINE
Suramin (cpd04993): formula C51H34N6O23S6, charge -6, mass 1290.0; SMILES Cc1ccc(C(=O)Nc2ccc(S(=O)(=O)[O-])c3cc(S(=O)(=O)[O-])cc(S(=O)(=O)[O-])c23)cc1NC(=O)c1cccc(NC(=O)Nc2cccc(C(=O)Nc3cc(C(=O)Nc4ccc(S(=O)(=O)[O-])c5cc(S(=O)(=O)[O-])cc(S(=O)(=O)[O-])c45)ccc3C)c2)c1; InChIKey FIAFUQMPZJWCLV-UHFFFAOYSA-H; KEGG C07974
Imipramine hydrochloride (cpd04994): formula C19H25ClN2, charge 0, mass 280.0; SMILES C[NH+](C)CCCN1c2ccccc2CCc2ccccc21.[Cl-]; InChIKey XZZXIYZZBJDEEP-UHFFFAOYSA-N; KEGG C07982
Magnesium salicylate (cpd04995): formula C14H10MgO6, charge 0, mass 298.0; SMILES O=C([O][Mg][O]C(=O)c1ccccc1O)c1ccccc1O; InChIKey MQHWFIOJQSCFNM-UHFFFAOYSA-L; synonyms Magnesium salicylate anhydrous; KEGG C07995
Dehydroemetine (cpd04996): formula C29H40N2O4, charge 2, mass 478.0; SMILES CCC1=C(C[C@H]2[NH2+]CCc3cc(OC)c(OC)cc32)C[C@H]2c3cc(OC)c(OC)cc3CC[NH+]2C1; InChIKey XXLZPUYGHQWHRN-RPBOFIJWSA-P; KEGG C07996